Ligand: Propyl gallate
Organism: Homo sapiens

Receptors in cell-cell communication lists:
1. ESR1 (Estrogen receptor): listed by MetaLinksDB; metabolite activation; score 700
2. ESR2 (Estrogen receptor beta): listed by MetaLinksDB; metabolite activation; score 700